Koduru2022 - Lactococcus lactis subsp. cremoris NZ9000 (BioModels MODEL2210190009): Heterolactic fermentation
Organism: Lactococcus cremoris subsp. cremoris NZ9000
8 reactions and 11 genes.

- Acetate + ATP <-> Acetyl_phosphate + ADP in the cytoplasm. acetate kinase (EC 2.7.2.1), encoded by COBRAProtein19 [LLNZ_RS11465] or COBRAProtein20 [LLNZ_RS11470].
- Fumarate + Menaquinol_7 -> Menaquinone_7 + Succinate in the cytoplasm. succinate dehydrogenase (menaquinone 7) (EC 1.3.5.1), encoded by COBRAProtein228 [LLNZ_RS07275].
- D Glucose 6 phosphate + Nicotinamide adenine dinucleotide phosphate <-> 6 phospho D glucono 1 5 lactone + H + Nicotinamide adenine dinucleotide phosphate reduced in the cytoplasm. glucose 6 phosphate dehydrogenase (EC 1.1.1.49), encoded by COBRAProtein243 [LLNZ_RS12545].
- 6 phospho D glucono 1 5 lactone + H2O -> 6 Phospho D gluconate + H in the cytoplasm. 6 phosphogluconolactonase (EC 3.1.1.31), encoded by COBRAProtein439 [LLNZ_RS12195] or COBRAProtein438 [LLNZ_RS10775].
- 6 Phospho D gluconate + Nicotinamide adenine dinucleotide phosphate -> CO2 + Nicotinamide adenine dinucleotide phosphate reduced + D-Ribulose 5-phosphate in the cytoplasm. phosphogluconate dehydrogenase (EC 1.1.1.44), encoded by COBRAProtein425 [LLNZ_RS12390] or COBRAProtein424 [LLNZ_RS03055].
- D-Ribulose 5-phosphate <-> D-Xylulose 5-phosphate in the cytoplasm. ribulose 5 phosphate 3 epimerase (EC 5.1.3.1), encoded by COBRAProtein510 [LLNZ_RS04890] or COBRAProtein511 [LLNZ_RS10985].
- beta-D-glucose 6-phosphate + Nicotinamide adenine dinucleotide phosphate -> 6 phospho D glucono 1 5 lactone + H + Nicotinamide adenine dinucleotide phosphate reduced in the cytoplasm. beta-D-Glucose-6-phosphate:NADP+ 1-oxoreductase (EC 1.1.1.49), encoded by COBRAProtein243 [LLNZ_RS12545]. Closed in the default model.
- H + L_Malate -> CO2 + L_Lactate in the cytoplasm. malolactic enzyme (EC 4.1.1.101), encoded by COBRAProtein341 [LLNZ_RS08245].